Enzyme: anthranilate phosphoribosyltransferase
EC 2.4.2.18
Class: Transferases > Glycosyltransferases > Pentosyltransferases
Systematic name: N-(5-phospho-D-ribosyl)-anthranilate:diphosphate phospho-alpha-D-ribosyltransferase
Also called: phosphoribosyl-anthranilate pyrophosphorylase; PRT; anthranilate 5-phosphoribosylpyrophosphate phosphoribosyltransferase; anthranilate phosphoribosylpyrophosphate phosphoribosyltransferase; phosphoribosylanthranilate pyrophosphorylase; phosphoribosylanthranilate transferase; anthranilate-PP-ribose-P phosphoribosyltransferase

[Reaction]
- N-(5-phospho-D-ribosyl)-anthranilate + diphosphate = anthranilate + 5-phospho-alpha-D-ribose 1-diphosphate

[Reactions in KEGG]
- N-(5-Phospho-D-ribosyl)anthranilate + Diphosphate <=> Anthranilate + 5-Phospho-alpha-D-ribose 1-diphosphate (R01073)

[Substrates]
- N-(5-phospho-D-ribosyl)-anthranilate; diphosphate

[Products]
- anthranilate; 5-phospho-alpha-D-ribose 1-diphosphate

[Pathways]
- Phenylalanine, tyrosine and tryptophan biosynthesis (map00400)
- Metabolic pathways (map01100)
- Biosynthesis of secondary metabolites (map01110)

[Comment]
- In some organisms, this enzyme is part of a multifunctional protein together with one or more other components of the system for biosynthesis of tryptophan [EC 4.1.1.48 (indole-3-glycerol-phosphate synthase), EC 4.1.3.27 (anthranilate synthase), EC 4.2.1.20 (tryptophan synthase) and EC 5.3.1.24 (phosphoribosylanthranilate isomerase)].

[Orthologs]
- anthranilate synthase/phosphoribosyltransferase (trpGD, K13497): E. coli trpD
- anthranilate phosphoribosyltransferase (trpD, K00766): budding yeast TRP4; Arabidopsis TRP1

[History]
- EC 2.4.2.18 created 1972

[References]
- Creighton TE and Yanofsky C. Chorismate to tryptophan (Escherichia coli) - anthranilate synthetase, PR transferase, PRA isomerase, InGP synthetase, tryptophan synthetase. Methods Enzymol 17A:365-380 (1970)
- Hutter R et al. Tryptophan biosynthetic genes in eukaryotic microorganisms. Annu Rev Microbiol 40:55-77 (1986) PMID:3535653
- Ito J and Yanofsky C. Anthranilate synthetase, an enzyme specified by the tryptophan operon of Escherichia coli: Comparative studies on the complex and the subunits. J Bacteriol 97:734-42 (1969) PMID:4886290
- Wegman J and DeMoss JA. The enzymatic conversion of anthranilate to indolylglycerol phosphate in Neurospora crassa. J Biol Chem 240:3781-8 (1965) PMID:5842052
